Epigenetic regulation of cancer stem cell formation and maintenance
Epigenetic regulation of cancer stem cell formation and maintenance. Rhiannon French, et al. Int J Cancer. 2021 Jun 15;148(12):2884-2897. PMC8246550, F3

Epigenetic mechanisms in detail. A, Cycle of methylation and demethylation by DMNT and TET proteins, respectively. TET‐mediated demethylation generates intermediate 5hmC, 5fC and 5caC marks that are converted to unmodified cytosine by the BER pathway. B, Bivalent histone marks; the presence of both activating H3K4me3, and repressing H3K27me3 marks at certain loci allow for rapid gene activation and are characteristic of stem cells. C, Nucleosome remodelling complexes can affect gene expression at relevant loci: TrxG complexes allow expression of self‐renewal factors whereas PcG complexes prevent transcription of tumour suppressors. D, Long noncoding RNAs modify gene expression by affecting the recruitment of transcriptional regulators. E, MicroRNAs modify gene expression by directly affecting transcription [Color figure can be viewed at wileyonlinelibrary.com]

Possible Homo sapiens genes, matched automatically to the figure's text: TDG, DNMT1, TET3, TET1, TET2, EZH2, F11, ME3, TF, DROSHA
Possible Mus musculus genes, matched automatically to the figure's text: Tdg, Dnmt1, smc, Tet3, Tet1, Tet2, oh, Ezh2, F11, Me3, Drosha
